Polyunsaturated fatty acid biosynthesis in Homo sapiens (Human)

Class: Lipid metabolism

Member: Very long chain fatty acid elongase 2, gene ELOVL2, UniProt Q9NXB9, EC 2.3.1.199
  a very-long-chain acyl-CoA + malonyl-CoA + H(+) => a very-long-chain 3-oxoacyl-CoA + CO2 + CoA [RHEA:32727] PMID:11734209, PMID:12371743, PMID:19575253, PMID:20937905
  (5Z,8Z,11Z,14Z)-eicosatetraenoyl-CoA + malonyl-CoA + H(+) => (7Z,10Z,13Z,16Z)-3-oxodocosatetraenoyl-CoA + CO2 + CoA [RHEA:36475] PMID:11734209, PMID:12371743, PMID:19575253, PMID:20937905
  (7Z,10Z,13Z,16Z)-docosatetraenoyl-CoA + malonyl-CoA + H(+) => (9Z,12Z,15Z,18Z)-3-oxotetracosatetraenoyl-CoA + CO2 + CoA [RHEA:36479] PMID:11734209, PMID:12371743
  (5Z,8Z,11Z,14Z,17Z)-eicosapentaenoyl-CoA + malonyl-CoA + H(+) => 3-oxo-(7Z,10Z,13Z,16Z,19Z)-docosapentaenoyl-CoA + CO2 + CoA [RHEA:36483] PMID:11734209, PMID:12371743
  (7Z,10Z,13Z,16Z,19Z)-docosapentaenoyl-CoA + malonyl-CoA + H(+) => (9Z,12Z,15Z,18Z,21Z)-3-oxotetracosapentaenoyl-CoA + CO2 + CoA [RHEA:36491] PMID:11734209, PMID:12371743
  Location: Endoplasmic reticulum membrane; Multi-pass membrane protein
  Function: Catalyzes the first and rate-limiting reaction of the four reactions that constitute the long-chain fatty acids elongation cycle. This endoplasmic reticulum-bound enzymatic process allows the addition of 2 carbons to the chain of long- and very long-chain fatty acids (VLCFAs) per cycle. Condensing enzyme that catalyzes the synthesis of polyunsaturated very long chain fatty acid (C20- and C22-PUFA), acting specifically toward polyunsaturated acyl-CoA with the higher activity toward C20:4(n-6) acyl-CoA. May participate in the production of polyunsaturated VLCFAs of different chain lengths that are involved in multiple biological processes as precursors of membrane lipids and lipid mediators.
  Evidence for the pathway: experimental (PMID:11734209, PMID:12371743, PMID:19575253, PMID:20937905)
Member: Very long chain fatty acid elongase 3, gene ELOVL3, UniProt Q9HB03, EC 2.3.1.199
  a very-long-chain acyl-CoA + malonyl-CoA + H(+) => a very-long-chain 3-oxoacyl-CoA + CO2 + CoA [RHEA:32727] PMID:19575253, PMID:20937905
  eicosanoyl-CoA + malonyl-CoA + H(+) => 3-oxodocosanoyl-CoA + CO2 + CoA [RHEA:35327] PMID:19575253, PMID:20937905
  hexadecanoyl-CoA + malonyl-CoA + H(+) => 3-oxooctadecanoyl-CoA + CO2 + CoA [RHEA:35315] PMID:19575253, PMID:20937905
  octadecanoyl-CoA + malonyl-CoA + H(+) => 3-oxoeicosanoyl-CoA + CO2 + CoA [RHEA:35319] PMID:19575253, PMID:20937905
  (9Z)-octadecenoyl-CoA + malonyl-CoA + H(+) => 3-oxo-(11Z)-eicosenoyl-CoA + CO2 + CoA [RHEA:36511] PMID:20937905
  (9Z,12Z)-octadecadienoyl-CoA + malonyl-CoA + H(+) => (11Z,14Z)-3-oxoicosa-11,14-dienoyl-CoA + CO2 + CoA [RHEA:36503] PMID:20937905
  (9Z,12Z,15Z)-octadecatrienoyl-CoA + malonyl-CoA + H(+) => (11Z,14Z,17Z)-3-oxoeicosatrienoyl-CoA + CO2 + CoA [RHEA:36523] PMID:20937905
  docosanoyl-CoA + malonyl-CoA + H(+) => 3-oxotetracosanoyl-CoA + CO2 + CoA [RHEA:36507] PMID:20937905
  tetradecanoyl-CoA + malonyl-CoA + H(+) => 3-oxohexadecanoyl-CoA + CO2 + CoA [RHEA:39167] PMID:19575253
  Location: Endoplasmic reticulum membrane; Multi-pass membrane protein
  Evidence for the pathway: experimental (PMID:20937905)
Member: Very long chain fatty acid elongase 5, gene ELOVL5, UniProt Q9NYP7, EC 2.3.1.199
  a very-long-chain acyl-CoA + malonyl-CoA + H(+) => a very-long-chain 3-oxoacyl-CoA + CO2 + CoA [RHEA:32727] PMID:10970790, PMID:19575253, PMID:20937905
  (6Z,9Z,12Z)-octadecatrienoyl-CoA + malonyl-CoA + H(+) => 3-oxo-(8Z,11Z,14Z)-eicosatrienoyl-CoA + CO2 + CoA [RHEA:35379] PMID:10970790, PMID:20937905
  (9Z,12Z,15Z)-octadecatrienoyl-CoA + malonyl-CoA + H(+) => (11Z,14Z,17Z)-3-oxoeicosatrienoyl-CoA + CO2 + CoA [RHEA:36523] PMID:10970790, PMID:20937905
  (9Z)-hexadecenoyl-CoA + malonyl-CoA + H(+) => 3-oxo-(11Z)-octadecenoyl-CoA + CO2 + CoA [RHEA:39675] PMID:10970790
  (9Z)-octadecenoyl-CoA + malonyl-CoA + H(+) => 3-oxo-(11Z)-eicosenoyl-CoA + CO2 + CoA [RHEA:36511] PMID:10970790
  (11Z)-octadecenoyl-CoA + malonyl-CoA + H(+) => 3-oxo-(13Z)-eicosenoyl-CoA + CO2 + CoA [RHEA:39679] PMID:10970790
  (9Z,12Z)-octadecadienoyl-CoA + malonyl-CoA + H(+) => (11Z,14Z)-3-oxoicosa-11,14-dienoyl-CoA + CO2 + CoA [RHEA:36503] PMID:20937905
  (6Z,9Z,12Z,15Z)-octadecatetraenoyl-CoA + malonyl-CoA + H(+) => 3-oxo-(8Z,11Z,14Z,17Z)-eicosatetraenoyl-CoA + CO2 + CoA [RHEA:35391] PMID:10970790
  (5Z,8Z,11Z,14Z)-eicosatetraenoyl-CoA + malonyl-CoA + H(+) => (7Z,10Z,13Z,16Z)-3-oxodocosatetraenoyl-CoA + CO2 + CoA [RHEA:36475] PMID:10970790, PMID:19575253, PMID:20937905
  (5Z,8Z,11Z,14Z,17Z)-eicosapentaenoyl-CoA + malonyl-CoA + H(+) => 3-oxo-(7Z,10Z,13Z,16Z,19Z)-docosapentaenoyl-CoA + CO2 + CoA [RHEA:36483] PMID:10970790
  Location: Endoplasmic reticulum membrane; Multi-pass membrane protein. Cell projection, dendrite
  Evidence for the pathway: experimental (PMID:20937905)
Member: Acyl-CoA (8-3)-desaturase, gene FADS1, UniProt O60427, EC 1.14.19.44
  (8Z,11Z,14Z)-eicosatrienoyl-CoA + 2 Fe(II)-[cytochrome b5] + O2 + 2 H(+) => (5Z,8Z,11Z,14Z)-eicosatetraenoyl-CoA + 2 Fe(III)-[cytochrome b5] + 2 H2O [RHEA:46424] PMID:10601301, PMID:10769175
  (8Z,11Z,14Z,17Z)-eicosatetraenoyl-CoA + 2 Fe(II)-[cytochrome b5] + O2 + 2 H(+) => (5Z,8Z,11Z,14Z,17Z)-eicosapentaenoyl-CoA + 2 Fe(III)-[cytochrome b5] + 2 H2O [RHEA:46420] PMID:10769175
  (11E)-octadecenoyl-CoA + 2 Fe(II)-[cytochrome b5] + O2 + 2 H(+) => (5Z,11E)-octadecadienoyl-CoA + 2 Fe(III)-[cytochrome b5] + 2 H2O [RHEA:46060]
  Location: [Isoform 1]: Endoplasmic reticulum membrane; Multi-pass membrane protein. Mitochondrion. [Isoform 2]: Endoplasmic reticulum membrane; Multi-pass membrane protein
Member: Acyl-CoA 6-desaturase, gene FADS2, UniProt O95864, EC 1.14.19.3
  (9Z,12Z)-octadecadienoyl-CoA + 2 Fe(II)-[cytochrome b5] + O2 + 2 H(+) => (6Z,9Z,12Z)-octadecatrienoyl-CoA + 2 Fe(III)-[cytochrome b5] + 2 H2O [RHEA:47140] PMID:12713571
  (9Z,12Z,15Z)-octadecatrienoyl-CoA + 2 Fe(II)-[cytochrome b5] + O2 + 2 H(+) => (6Z,9Z,12Z,15Z)-octadecatetraenoyl-CoA + 2 Fe(III)-[cytochrome b5] + 2 H2O [RHEA:47144]
  hexadecanoyl-CoA + 2 Fe(II)-[cytochrome b5] + O2 + 2 H(+) => (6Z)-hexadecenoyl-CoA + 2 Fe(III)-[cytochrome b5] + 2 H2O [RHEA:37023] PMID:12713571
  (9Z,12Z,15Z,18Z,21Z)-tetracosapentaenoyl-CoA + 2 Fe(II)-[cytochrome b5] + O2 + 2 H(+) => (6Z,9Z,12Z,15Z,18Z,21Z)-tetracosahexaenoyl-CoA + 2 Fe(III)-[cytochrome b5] + 2 H2O [RHEA:36999]
  (11E)-octadecenoyl-CoA + 2 Fe(II)-[cytochrome b5] + O2 + 2 H(+) => (6Z,11E)-octadecadienoyl-CoA + 2 Fe(III)-[cytochrome b5] + 2 H2O [RHEA:46064]
  (11Z,14Z)-eicosadienoyl-CoA + 2 Fe(II)-[cytochrome b5] + O2 + 2 H(+) => (8Z,11Z,14Z)-eicosatrienoyl-CoA + 2 Fe(III)-[cytochrome b5] + 2 H2O [RHEA:39567]
  (11Z,14Z,17Z)-eicosatrienoyl-CoA + 2 Fe(II)-[cytochrome b5] + O2 + 2 H(+) => (8Z,11Z,14Z,17Z)-eicosatetraenoyl-CoA + 2 Fe(III)-[cytochrome b5] + 2 H2O [RHEA:39571]
  Location: Endoplasmic reticulum membrane; Multi-pass membrane protein
  Function: Involved in the biosynthesis of highly unsaturated fatty acids (HUFA) from the essential polyunsaturated fatty acids (PUFA) linoleic acid (LA) (18:2n-6) and alpha-linolenic acid (ALA) (18:3n-3) precursors, acting as a fatty acyl-coenzyme A (CoA) desaturase that introduces a cis double bond at carbon 6 of the fatty acyl chain. Catalyzes the first and rate limiting step in this pathway which is the desaturation of LA (18:2n-6) and ALA (18:3n-3) into gamma-linoleate (GLA) (18:3n-6) and stearidonate (18:4n-3), respectively (PubMed:12713571). Subsequently, in the biosynthetic pathway of HUFA n-3 series, it desaturates tetracosapentaenoate (24:5n-3) to tetracosahexaenoate (24:6n-3), which is then converted to docosahexaenoate (DHA)(22:6n-3), an important lipid for nervous system function (By similarity). Desaturates hexadecanate (palmitate) to produce 6Z-hexadecenoate (sapienate), a fatty acid unique to humans and major component of human sebum, that has been implicated in the development of acne and may have potent antibacterial activity (PubMed:12713571). It can also desaturate (11E)-octadecenoate (trans-vaccenoate, the predominant trans fatty acid in human milk) at carbon 6 generating (6Z,11E)-octadecadienoate (By similarity). In addition to Delta-6 activity, this enzyme exhibits Delta-8 activity with slight biases toward n-3 fatty acyl-CoA substrates (By similarity).
  Evidence for the pathway: curator inference (PMID:9867867)
Member: Putative fatty acid desaturase 2-like protein FADS2B, gene FADS2B, UniProt A8MWK0
  Location: Endoplasmic reticulum membrane; Multi-pass membrane protein
Member: Fatty acid desaturase 3, gene FADS3, UniProt Q9Y5Q0, EC 1.14.19.-
  an N-acylsphing-4-enine + 2 Fe(II)-[cytochrome b5] + O2 + 2 H(+) => an N-acyl-sphinga-4E,14Z-dienine + 2 Fe(III)-[cytochrome b5] + 2 H2O [RHEA:63928] PMID:31862735, PMID:31916624, PMID:37209771
  N-(hexanoyl)sphing-4-enine + 2 Fe(II)-[cytochrome b5] + O2 + 2 H(+) => N-hexanoyl-sphinga-4E,14Z-dienine + 2 Fe(III)-[cytochrome b5] + 2 H2O [RHEA:63940] PMID:31916624, PMID:37209771
  sphing-4-enine + 2 Fe(II)-[cytochrome b5] + O2 + 2 H(+) => sphinga-4E,14Z-dienine + 2 Fe(III)-[cytochrome b5] + 2 H2O [RHEA:76483] PMID:31862735
  (11E)-octadecenoyl-CoA + 2 Fe(II)-[cytochrome b5] + O2 + 2 H(+) => (11E,13Z)-octadecadienoyl-CoA + 2 Fe(III)-[cytochrome b5] + 2 H2O [RHEA:46056]
  N-acyl-1-deoxysphinganine + 2 Fe(II)-[cytochrome b5] + O2 + 2 H(+) => N-acyl-1-deoxysphing-14Z-enine + 2 Fe(III)-[cytochrome b5] + 2 H2O [RHEA:76487] PMID:31862735
  an N-acylsphinganine + 2 Fe(II)-[cytochrome b5] + O2 + 2 H(+) => an N-acylsphing-14Z-enine + 2 Fe(III)-[cytochrome b5] + 2 H2O [RHEA:76563] PMID:37209771
  Location: Endoplasmic reticulum membrane; Multi-pass membrane protein
  Function: Mammals have different sphingoid bases that differ in their length and/or pattern of desaturation and hydroxyl groups. The predominant sphingoid base that comprises mammalian ceramides is sphing-4-enine (sphingosine or SPH) which has a trans (E) desaturation at carbon 4 (PubMed:31862735, PubMed:31916624). FADS3 is a desaturase that introduces a cis (Z) double bond between carbon 14 and carbon 15 of the sphingoid base (also known as long chain base, LCB), producing LCBs such as sphinga-4,14-dienine (SPD, d18:2(4E,14Z)) from SPH (PubMed:31862735, PubMed:31916624, PubMed:37209771). Prefers SPH-containing ceramides (N-acylsphing-4-enines) as substrates (PubMed:31862735, PubMed:31916624, PubMed:37209771). Capable of metabolizing also the SPH in its free form (PubMed:31862735). SPD ceramides occur widely in mammalian tissues and cells (PubMed:31916624). Due to their unusual structure containing a cis double bond, SPD ceramides may have an opposite, negative role in lipid microdomain formation relative to conventional ceramides (PubMed:31916624). Could be involved in the detoxification of 1-deoxy sphingolipids, by desaturating the cytotoxic 1-deoxysphinganine (1-deoxySA, m18:0), produced under pathological conditions, to 1-deoxysphingenine (1-deoxysphingosine, 1-deoxySO, m18:1) (Probable). Although prefers SPH-containing ceramides (N-acylsphing-4-enines) as substrates, it also exhibits activity toward dihydrosphingosine-containing CERs (N-acylsphinganines) and produces 14Z-SPH-containing sphingolipids,which can be found in patients with DEGS1 mutations (PubMed:37209771). Its desaturase mechanism involves an electron transfer facilitated by cytochrome b5 (PubMed:37209771). FADS3 also acts as a methyl-end fatty acyl coenzyme A (CoA) desaturase that introduces a cis double bond between the preexisting double bond and the terminal methyl group of the fatty acyl chain (By similarity). Desaturates (11E)-octadecenoate (trans-vaccenoate, the predominant trans fatty acid in human milk) at carbon 13 to generate (11E,13Z)-octadecadienoate (also known as conjugated linoleic acid 11E,13Z-CLA) (By similarity).
  Evidence for the pathway: by similarity
